FMN biosynthesis in Methanococcus maripaludis (strain C7 / ATCC BAA-1331)

Class: Cofactor biosynthesis

Sub-pathway: FMN from riboflavin (CTP route)
Step 1 of 1: Riboflavin kinase, gene ribK (MmarC7_1183), UniProt A6VIH3, EC 2.7.1.161
  riboflavin + CTP = CDP + FMN + H(+) [RHEA:25021]
  Cofactors: Mg(2+)
  Evidence for the pathway: by sequence model
